Lipoprotein biosynthesis (diacylglyceryl transfer) in Paenarthrobacter aurescens (strain TC1)

Class: Protein modification

Member: Phosphatidylglycerol--prolipoprotein diacylglyceryl transferase, gene lgt (AAur_pTC10226), UniProt P60966, EC 2.5.1.145
  L-cysteinyl-[prolipoprotein] + a 1,2-diacyl-sn-glycero-3-phospho-(1'-sn-glycerol) = an S-1,2-diacyl-sn-glyceryl-L-cysteinyl-[prolipoprotein] + sn-glycerol 1-phosphate + H(+) [RHEA:56712]
  Location: Cell membrane; Multi-pass membrane protein
  Function: Catalyzes the transfer of the diacylglyceryl group from phosphatidylglycerol to the sulfhydryl group of the N-terminal cysteine of a prolipoprotein, the first step in the formation of mature lipoproteins.
  Evidence for the pathway: by sequence model
